UDP-N-acetyl-alpha-D-glucosamine biosynthesis in Clostridium botulinum (strain Hall / ATCC 3502 / NCTC 13319 / Type A)

Class: Nucleotide-sugar biosynthesis

Sub-pathway: N-acetyl-alpha-D-glucosamine 1-phosphate from alpha-D-glucosamine 6-phosphate (route II)
Step 2 of 2: Bifunctional protein GlmU, gene glmU (CBO3545), UniProt A5I7S0, EC 2.7.7.23, 2.3.1.157
  alpha-D-glucosamine 1-phosphate + acetyl-CoA = N-acetyl-alpha-D-glucosamine 1-phosphate + CoA + H(+) [RHEA:13725]
  N-acetyl-alpha-D-glucosamine 1-phosphate + UTP + H(+) = UDP-N-acetyl-alpha-D-glucosamine + diphosphate [RHEA:13509]
  Cofactors: Mg(2+)
  Location: Cytoplasm
  Evidence for the pathway: by sequence model

Sub-pathway: UDP-N-acetyl-alpha-D-glucosamine from N-acetyl-alpha-D-glucosamine 1-phosphate
Step 1 of 1: Bifunctional protein GlmU, gene glmU (CBO3545), UniProt A5I7S0, EC 2.7.7.23, 2.3.1.157
  alpha-D-glucosamine 1-phosphate + acetyl-CoA = N-acetyl-alpha-D-glucosamine 1-phosphate + CoA + H(+) [RHEA:13725]
  N-acetyl-alpha-D-glucosamine 1-phosphate + UTP + H(+) = UDP-N-acetyl-alpha-D-glucosamine + diphosphate [RHEA:13509]
  Cofactors: Mg(2+)
  Location: Cytoplasm
  Evidence for the pathway: by sequence model
